RHEA:65692: omega-hydroxyceramide transacylase

Enzyme classification: EC 2.3.1.296, omega-hydroxyceramide transacylase
Equation: an N-(omega-hydroxy-ultra-long chain fatty acyl)-sphing-4-enine + a (9Z,12Z)-octadecadienoyl-containing triacyl-sn-glycerol = an N-(omega-(9Z,12Z-octadecadienoyloxy)-ultra-long chain fatty acyl)-sphing-4-enine + a diacylglycerol
Left side:
- an N-(omega-hydroxy-ultra-long chain fatty acyl)-sphing-4-enine [N-(ω-hydroxy-ultra-long chain fatty acyl)sphingosine]: CHEBI:157663; formula C20H39NO4R, charge 0; SMILES CCCCCCCCCCCCC/C=C/[C@@H](O)[C@H](CO)NC(=O)[1*]CO
- a (9Z,12Z)-octadecadienoyl-containing triacyl-sn-glycerol [linoleoyl containing 1,2,3-triacyl-sn-glycerol]: CHEBI:144774; formula C23H36O6R2, charge 0; SMILES [1*]C(=O)OC[C@H](COC([3*])=O)OC([2*])=O
Right side:
- an N-(omega-(9Z,12Z-octadecadienoyloxy)-ultra-long chain fatty acyl)-sphing-4-enine [N-(ω-linoleoyloxy-ultra-long chain fatty acyl)sphingosine]: CHEBI:157662; formula C38H69NO5R, charge 0; SMILES CCCCC/C=C\C/C=C\CCCCCCCC(=O)OC[1*]C(=O)N[C@@H](CO)[C@H](O)/C=C/CCCCCCCCCCCCC
- a diacylglycerol [diglyceride]: CHEBI:18035; formula C5H6O5R2, charge 0; SMILES *OCC(CO*)O*
Reaction SMILES (left to right): CCCCCCCCCCCCC/C=C/[C@@H](O)[C@H](CO)NC(=O)[1*]CO.[1*]C(=O)OC[C@]([H])(COC([3*])=O)OC([2*])=O>>CCCCC/C=C\C/C=C\CCCCCCCC(=O)OC[1*]C(=O)N[C@@H](CO)[C@H](O)/C=C/CCCCCCCCCCCCC.*OCC(CO*)O*
Status: approved, chemically balanced.
Gene Ontology function: GO:0106341 omega-hydroxyceramide transacylase activity
Specific form of: an N-(omega-hydroxy-ultra-long chain fatty acyl)-sphingoid base + a (9Z,12Z)-octadecadienoyl-containing triacyl-sn-glycerol = an N-[omega-(9Z,12Z-octadecadienoyloxy)-O-ultra-long chain fatty acyl]-sphingoid base + a diacylglycerol (RHEA:61528)
General form of 11 reaction(s):
- N-(28-hydroxyoctacosanoyl)-sphing-4-enine + a (9Z,12Z)-octadecadienoyl-containing triacyl-sn-glycerol = N-(28-(9Z,12Z-octadecadienoyloxy)-octacosanoyl)-sphing-4-enine + a diacylglycerol (RHEA:65648)
- N-(32-hydroxydotriacontanoyl)-sphing-4-enine + a (9Z,12Z)-octadecadienoyl-containing triacyl-sn-glycerol = N-(32-(9Z,12Z-octadecadienoyloxy)-dotricontanoyl)-sphing-4-enine + a diacylglycerol (RHEA:65652)
- an N-(32-hydroxydotriacontenoyl)-sphing-4-enine + a (9Z,12Z)-octadecadienoyl-containing triacyl-sn-glycerol = an N-(32-(9Z,12Z-octadecadienoyloxy)-dotriacontenoyl)-sphing-4-enine + a diacylglycerol (RHEA:65668)
- an N-(34-hydroxytetratriacontenoyl)-sphing-4-enine + a (9Z,12Z)-octadecadienoyl-containing triacyl-sn-glycerol = an N-(34-(9Z,12Z-octadecadienoyloxy)-tetratriacontenoyl)-sphing-4-enine + a diacylglycerol (RHEA:65672)
- an N-(34-hydroxytetratriacontadienoyl)-sphing-4-enine + a (9Z,12Z)-octadecadienoyl-containing triacyl-sn-glycerol = an N-(34-(9Z,12Z-octadecadienoyloxy)-tetratriacontadienoyl)-sphing-4-enine + a diacylglycerol (RHEA:65676)
- an N-(36-hydroxyhexatriacontenoyl)-sphing-4-enine + a (9Z,12Z)-octadecadienoyl-containing triacyl-sn-glycerol = an N-(36-(9Z,12Z-octadecadienoyloxy)-hexatriacontenoyl)-sphing-4-enine + a diacylglycerol (RHEA:65680)
- an N-(36-hydroxyhexatriacontadienoyl)-sphing-4-enine + a (9Z,12Z)-octadecadienoyl-containing triacyl-sn-glycerol = an N-(36-(9Z,12Z-octadecadienoyloxy)-hexatriacontadienoyl)-sphing-4-enine + a diacylglycerol (RHEA:65684)
- an N-(38-hydroxyoctatriacontenoyl)-sphing-4-enine + a (9Z,12Z)-octadecadienoyl-containing triacyl-sn-glycerol = an N-(38-(9Z,12Z-octadecadienoyloxy)-octatriacontenoyl)-sphing-4-enine + a diacylglycerol (RHEA:65688)
- N-(30-hydroxytriacontanoyl)-sphing-4-enine + a (9Z,12Z)-octadecadienoyl-containing triacyl-sn-glycerol = N-[30-(9Z,12Z-octadecadienoyloxy)-triacontanoyl]-sphing-4-enine + a diacylglycerol (RHEA:65696)
- a 1,2-diacyl-3-(9Z,12Z-octadecadienoyl)-glycerol + an N-(omega-hydroxy-ultra-long chain fatty acyl)-sphing-4-enine = an N-(omega-(9Z,12Z-octadecadienoyloxy)-ultra-long chain fatty acyl)-sphing-4-enine + a 1,2-diacylglycerol (RHEA:78007)
- a 1,3-diacyl-2-(9Z,12Z-octadecadienoyl)-glycerol + an N-(omega-hydroxy-ultra-long chain fatty acyl)-sphing-4-enine = an N-(omega-(9Z,12Z-octadecadienoyloxy)-ultra-long chain fatty acyl)-sphing-4-enine + a 1,3-diacylglycerol (RHEA:78011)

Enzymes curated in Swiss-Prot (2 proteins, 2 organisms):
- Homo sapiens (Human): PNPLA1, Omega-hydroxyceramide transacylase (Q8N8W4; physiological direction left-to-right; curator inference; PMID:27751867, PMID:28248300)
- Mus musculus (Mouse): Pnpla1, Omega-hydroxyceramide transacylase (Q3V1D5; physiological direction left-to-right; curator inference; PMID:27751867, PMID:28248300)

Literature: PMID:28248300, PMID:28248318
